Reaction: Reduced rubredoxin (MNXM739110) [side 1] = Reduced rubredoxin (MNXM739110) [side 2]
Mass and charge balanced. Transport between compartments.
Compounds:
- Reduced rubredoxin (MNXM739110; seedM:cpd11651)

The same reaction in each source database:
- ModelSEED: Reduced rubredoxin [inside] = Reduced rubredoxin [outside]

Names: TR_met1098_c_x

Source identifiers: ModelSEED rxn32000
MetaNetX MNXR180079
